Voltage-dependent calcium channel gamma-4 subunit (gene CACNG4, UniProt Q9UBN1, HMDBP07564, locus 17q24); also called Neuronal voltage-gated calcium channel gamma-4 subunit

Organism: Homo sapiens
Location: Membrane; Multi-pass membrane protein
General function: Involved in voltage-gated calcium channel activity
Specific function: Thought to stabilize the calcium channel in an inactivated (closed) state
Domains: PMP22_Claudin (PF00822)

Associated metabolites
Calcium

Gene Ontology
Component: membrane; membrane part; intrinsic to membrane; integral to membrane; cell part
Function: substrate-specific transmembrane transporter activity; ion transmembrane transporter activity; transmembrane transporter activity; ion channel activity; cation channel activity; calcium channel activity; voltage-gated calcium channel activity; transporter activity
Process: ion transport; cation transport; di-, tri-valent inorganic cation transport; divalent metal ion transport; calcium ion transport; transport; establishment of localization

References
PMID 14702039, PMID 15489334, PMID 10613843